Caption: Crosstalk of retrograde signaling with other signaling pathways. Availability of nutrients activates TORC1, which inhibits retrograde signaling and activates Sch9. This activation of Sch9 is inhibited by the retrograde response. The protein kinase Sch9 activates ribosome biogenesis, while inhibiting protein kinase A and the Msn2-Msn4 transcription factor, which is responsible for activating stress response genes. Protein kinase A also inhibits this transcription factor while stimulating ribosome production. Protein kinase A feedback inhibits its own activation. One or more signals activate Ras2, which functions in a cAMP-dependent and a cAMP-independent pathway. The first of these is likely to block the retrograde response, as it is known to curtail RLS, which is maintained by progressive activation of the retrograde response during the RLS. The second pathway is known to extend the RLS, and Ras2 is required for the retrograde response that extends RLS. The Hog1 protein kinase is responsive to osmotic stress and to hypoxia. It activates the retrograde response directly and by inhibiting TORC1. Activation of the retrograde response extends lifespan.
Paper: Mitochondria to Nucleus Signaling and the Role of Ceramide in Its Integration into the Suite of Cell Quality Control Processes during Aging Mitochondria to Nucleus Signaling and the Role of Ceramide in Its Integration into the Suite of Cell Quality Control Processes during Aging. S. Michal Jazwinski. Ageing Res Rev. ;23(0 0):67-74. PMC4480153, F1
Pathway figure: Crosstalk of retrograde signaling with other signaling pathways
